A compound

Properties
Formula: As2O3
Exact mass: 197.8279
Mol weight: 197.84

Classification
Pesticides > Obsolete pesticides > Insecticides > Acaricides

The compound described above: Arsenous oxide
KEGG compound C13619
Also called: Arsenic trioxide

Comment
Same as: D02106

Cross-references
CAS: 1327-53-3
PubChem: 853981
ChEBI: 49900
